Adenosylcobalamin biosynthesis in Pectobacterium atrosepticum (strain SCRI 1043 / ATCC BAA-672) (Erwinia carotovora subsp. atroseptica)

Class: Cofactor biosynthesis

Sub-pathway: precorrin-2 from uroporphyrinogen III
Step 1 of 1: Siroheme synthase 1, gene cysG1 (ECA3544), UniProt Q6D1A4, EC 2.1.1.107, 1.3.1.76, 4.99.1.4
  uroporphyrinogen III + 2 S-adenosyl-L-methionine = precorrin-2 + 2 S-adenosyl-L-homocysteine + H(+) [RHEA:32459]
  precorrin-2 + NAD(+) = sirohydrochlorin + NADH + 2 H(+) [RHEA:15613]
  siroheme + 2 H(+) = sirohydrochlorin + Fe(2+) [RHEA:24360]
  Evidence for the pathway: by sequence model
Step 1 of 1: Siroheme synthase 2, gene cysG2 (ECA4081), UniProt Q6CZS0, EC 2.1.1.107, 1.3.1.76, 4.99.1.4
  uroporphyrinogen III + 2 S-adenosyl-L-methionine = precorrin-2 + 2 S-adenosyl-L-homocysteine + H(+) [RHEA:32459]
  precorrin-2 + NAD(+) = sirohydrochlorin + NADH + 2 H(+) [RHEA:15613]
  siroheme + 2 H(+) = sirohydrochlorin + Fe(2+) [RHEA:24360]
  Evidence for the pathway: by sequence model

Sub-pathway: sirohydrochlorin from precorrin-2
Step 1 of 1: Siroheme synthase 1, gene cysG1 (ECA3544), UniProt Q6D1A4, EC 2.1.1.107, 1.3.1.76, 4.99.1.4
  uroporphyrinogen III + 2 S-adenosyl-L-methionine = precorrin-2 + 2 S-adenosyl-L-homocysteine + H(+) [RHEA:32459]
  precorrin-2 + NAD(+) = sirohydrochlorin + NADH + 2 H(+) [RHEA:15613]
  siroheme + 2 H(+) = sirohydrochlorin + Fe(2+) [RHEA:24360]
  Evidence for the pathway: by sequence model
Step 1 of 1: Siroheme synthase 2, gene cysG2 (ECA4081), UniProt Q6CZS0, EC 2.1.1.107, 1.3.1.76, 4.99.1.4
  uroporphyrinogen III + 2 S-adenosyl-L-methionine = precorrin-2 + 2 S-adenosyl-L-homocysteine + H(+) [RHEA:32459]
  precorrin-2 + NAD(+) = sirohydrochlorin + NADH + 2 H(+) [RHEA:15613]
  siroheme + 2 H(+) = sirohydrochlorin + Fe(2+) [RHEA:24360]
  Function: Multifunctional enzyme that catalyzes the SAM-dependent methylations of uroporphyrinogen III at position C-2 and C-7 to form precorrin-2 via precorrin-1. Then it catalyzes the NAD-dependent ring dehydrogenation of precorrin-2 to yield sirohydrochlorin. Finally, it catalyzes the ferrochelation of sirohydrochlorin to yield siroheme.
  Evidence for the pathway: by sequence model
